A logical model


Species
- TCR: symbol sa1; levels 0-1
- MHC-I_APC: symbol sa2; levels 0-1
- CTL Activation_simple_molecule: symbol sa3; levels 0-1
- Effector T-cell_simple_molecule: symbol sa4; levels 0-1
- Granzyme: symbol sa6; levels 0-1
- PD-1: symbol sa7; levels 0-1; fixed
- PD1-L: symbol sa8; levels 0-1
- Perforin: symbol sa9; levels 0-1
- FASL: symbol sa12; levels 0-1; fixed
- FAS: symbol sa13; levels 0-1
- Caspase 8: symbol sa14; levels 0-1
- Caspase 3: symbol sa15; levels 0-1
- Cell Death_simple_molecule: symbol sa16; levels 0-1
- Neoantigen release_simple_molecule: symbol sa18; levels 0-1
- Neoantigen uptake_simple_molecule: symbol sa19; levels 0-1
- Processing_simple_molecule: symbol sa20; levels 0-1
- Neoantigen: symbol sa21; levels 0-1; fixed
- PI9: symbol sa22; levels 0-1; fixed
- Survivin: symbol sa23; levels 0-1; fixed
- MHC-I_Cancer Cell: symbol sa24; levels 0-1; fixed

Logical rules
- TCR: level 1 if sa2 = 1 or sa24 = 1; otherwise 0
   inputs: MHC-I_APC (activates), MHC-I_Cancer Cell (activates)
- MHC-I_APC: level 1 if sa20 = 1; otherwise 0
   inputs: Processing_simple_molecule (activates)
- CTL Activation_simple_molecule: level 1 if sa1 = 1 or sa8 = 0; otherwise 0
   inputs: TCR (activates), PD1-L (inhibits)
- Effector T-cell_simple_molecule: level 1 if sa3 = 1 or sa1 = 1; otherwise 0
   inputs: CTL Activation_simple_molecule (activates), TCR (activates)
- Granzyme: level 1 if sa4 = 1 or sa22 = 0; otherwise 0
   inputs: Effector T-cell_simple_molecule (activates), PI9 (inhibits)
- PD1-L: level 1 if sa7 = 1; otherwise 0
   inputs: PD-1 (activates)
- Perforin: level 1 if sa4 = 1; otherwise 0
   inputs: Effector T-cell_simple_molecule (activates)
- FAS: level 1 if sa12 = 1; otherwise 0
   inputs: FASL (activates)
- Caspase 8: level 1 if sa6 = 1 and sa9 = 1 or sa13 = 1; otherwise 0
   inputs: Granzyme (activates), Perforin (activates), FAS (activates)
- Caspase 3: level 1 if sa14 = 1 or sa23 = 0; otherwise 0
   inputs: Caspase 8 (activates), Survivin (inhibits)
- Cell Death_simple_molecule: level 1 if sa15 = 1; otherwise 0
   inputs: Caspase 3 (activates)
- Neoantigen release_simple_molecule: level 1 if sa21 = 1; otherwise 0
   inputs: Neoantigen (activates)
- Neoantigen uptake_simple_molecule: level 1 if sa18 = 1; otherwise 0
   inputs: Neoantigen release_simple_molecule (activates)
- Processing_simple_molecule: level 1 if sa19 = 1; otherwise 0
   inputs: Neoantigen uptake_simple_molecule (activates)

This is pathway (1) (SBML model, repository Pragu3704/Bioinnovation-Lab---Multiscale-agent-based-modelling-of-immunogenic-cancer-cell-death).



Created by CaSQ 1.3.3